A drug

Properties:
Formula: (C46H56N4O9)2. H2SO4
Exact mass: 1714.7768
Mol weight: 1715.99

Efficacy:
Antineoplastic, Tubulin polymerization inhibitor

Pathways of the targets:
Gap junction (hsa04540)

Interactions:
Drug interaction

Class:
Antineoplastic
DG01965  Vinca alkaloid antineoplastic

This drug is Vinleurosine sulfate (USAN).
KEGG drug D06307

Classification:
Drug groups > Antineoplastic > DG01965  Vinca alkaloid antineoplastic
Target-based classification of drugs > Not elsewhere classified > Cellular process > Cytoskeleton > TUBB

Comment:
Vinca alkaloid derivative

Cross-references:
CAS: 54081-68-4
PubChem: 47207964
LigandBox: D06307
